2-deoxy-D-ribose 1-phosphate degradation in Bradyrhizobium sp. (strain ORS 278)

Class: Carbohydrate degradation

Sub-pathway: D-glyceraldehyde 3-phosphate and acetaldehyde from 2-deoxy-alpha-D-ribose 1-phosphate
Step 1 of 2: Phosphopentomutase, gene deoB (BRADO2070), UniProt A4YPV1, EC 5.4.2.7
  2-deoxy-alpha-D-ribose 1-phosphate = 2-deoxy-D-ribose 5-phosphate [RHEA:27658]
  alpha-D-ribose 1-phosphate = D-ribose 5-phosphate [RHEA:18793]
  Cofactors: Mn(2+)
  Location: Cytoplasm
  Function: Isomerase that catalyzes the conversion of deoxy-ribose 1-phosphate (dRib-1-P) and ribose 1-phosphate (Rib-1-P) to deoxy-ribose 5-phosphate (dRib-5-P) and ribose 5-phosphate (Rib-5-P), respectively.
  Evidence for the pathway: by sequence model
